EC 2.4.2.26: protein xylosyltransferase

Reaction catalysed:
- L-seryl-[protein] + UDP-alpha-D-xylose = 3-O-(beta-D-xylosyl)-L-seryl-[protein] + UDP + H(+)
Other names: UDP-xylose-core protein beta-D-xylosyltransferase; uridine diphosphoxylose-core protein beta-xylosyltransferase; uridine diphosphoxylose-protein xylosyltransferase
Comments:
- Involved in the biosynthesis of the linkage region of glycosaminoglycan chains as part of proteoglycan biosynthesis (chondroitin, dermatan and heparan sulfates).
Class: Transferases (EC 2.-.-.-) > Glycosyltransferases (EC 2.4.-.-) > Pentosyltransferases (EC 2.4.2.-)
Rhea reactions: L-seryl-[protein] + UDP-alpha-D-xylose = 3-O-(beta-D-xylosyl)-L-seryl-[protein] + UDP + H(+) (RHEA:50192)
Cofactors recorded on its proteins: a divalent metal cation (9), Mg(2+) (8), Mn(2+) (8), Ca(2+) (2)
Pathways recorded on its proteins:
- Glycan metabolism; chondroitin sulfate biosynthesis (17)
- Glycan metabolism; heparan sulfate biosynthesis (17)

Swiss-Prot proteins (17 in 12 organisms):
- Bos taurus (Bovine): XYLT2 (Q5QQ49)
- Caenorhabditis briggsae: sqv-6 (Q5QQ52)
- Caenorhabditis elegans: sqv-6 (Q965Q8)
- Canis lupus familiaris (Dog) (Canis familiaris): XYLT1 (Q5QQ56), XYLT2 (Q5QQ50)
- Ciona intestinalis (Transparent sea squirt) (Ascidia intestinalis): xt (Q5QQ55)
- Ciona savignyi (Pacific transparent sea squirt): xt (Q5QQ54)
- Drosophila melanogaster (Fruit fly): Oxt (Q7KVA1)
- Drosophila pseudoobscura pseudoobscura (Fruit fly): Oxt (Q5QQ53)
- Homo sapiens (Human): XYLT1 (Q86Y38), XYLT2 (Q9H1B5)
- Mus musculus (Mouse): Xylt1 (Q811B1), Xylt2 (Q9EPL0)
- Pan troglodytes (Chimpanzee): XYLT1 (Q5QQ57), XYLT2 (Q5QQ51)
- Rattus norvegicus (Rat): Xylt1 (Q9EPI1), Xylt2 (Q9EPI0)
